MNX1 (Homo sapiens): relations recorded in Comparative Toxicogenomics Database
This database curates links between chemicals and genes. Its gene-to-gene pairs are inferred by rule, often only because both genes are linked to the same chemical, so the cited papers may not show a direct effect.

MNX1 has its expression controlled by NOG [PMID 27188386]; SHH [PMID 17109623].
MNX1 is affected by 2,3,7,8-tetrachlorodibenzodioxine [PMID 11007951]; 8'-apo-beta,psi-caroten-8'-al [PMID 17034753]; FR900359 [PMID 37730182]; N(alpha)-methyl-L-tryptophan [PMID 31054353]; Resveratrol [PMID 23557933]; aflatoxin B1 [PMID 27153756]; all-trans-retinoic acid [PMID 17109623, 31600526]; benzo[a]pyrene [PMID 27901495]; beta-carotene [PMID 17034753]; bisphenol A [PMID 31601247]; carbamazepine [PMID 25979313]; cisplatin [PMID 27392435]; cycloheximide [PMID 11007951]; cyclosporin A [PMID 25562108]; dorsomorphin [PMID 27188386]; mercury dibromide [PMID 26272509, 27188386]; p-chloromercuribenzoic acid [PMID 26272509, 27188386]; panobinostat [PMID 26272509, 27188386]; titanium dioxide [PMID 34973136]; valproic acid [PMID 23179753, 24383497, 26272509, 27188386, 29154799].